Kinetic measurements of one enzymatic reaction
Rattus norvegicus: carboxylesterase (EC 3.1.1.1), Ces1d (P16303). Source: Microsomal acid retinyl ester hydrolase: Isolation, characterization, substrate and tissue specificity (PMID 15767260).
  forward direction; tissue liver; rate law Michaelis-Menten; pH 5, 37 °C; Vmax 2.011e-07 mol s^-1 g^-1, Km(All-trans-Retinyl palmitate) 8.6e-05 ± 1.2e-05 M, concentration(All-trans-Retinyl palmitate) 0 to 0.0002 M, concentration(unknown compound) 0.03 mg/ml

Reaction: H2O + All-trans-Retinyl palmitate <-> Palmitate + Retinol (SABIO-RK)